Acenaphthylene degradation pathway (EAWAG Biocatalysis/Biodegradation Database)

Acenaphthylene and acenaphthalene, polyaromatic hydrocarbons (PAHs), are constituents of coal tar and tobacco smoke. Their degradation serves as a model for bridged PAH metabolism.
Rhizobium sp. CU-A1 and Stenotrophomonas sp. RMSK can use acenaphthylene as their sole source of carbon and energy. The pathway involves dioxygenation at the bridge double bond to form 1,2-dihydroxyacenaphthalene, a tautomer of 1-hydroxy-2-ketoacenaphthene. Naphthalene 1,2-dioxygenase, the enzyme which can initiate this route of bacterial acenaphthylene metabolism (Selifonov et al., 1996), has many other catalytic abilities, which are documented in a table of Reactions of Naphthalene 1,2-Dioxygenase.
1-Hydroxy-2-ketoacenaphthene is oxidized to acenaphthenequinone, which is oxidatively cleaved to form naphthalene-1,8-dicarboxylate. This is decarboxylated to 1-naphthoic acid, which is further metabolized to salicylate, which can be transformed to gentisate or catechol (Poonthrigpun et al., 2006 and Nayak et al., 2009). A Beijerinckia sp. can metabolize acenaphthylene to acenaphthenequinone by a similar pathway, but no further (Schocken & Gibson, 1984).
Acenaphthalene is also degraded through acenaphthenequinone, though the inital metabolites are different. Beijerinchia sp., Pseudomonas sp. BR, BC and A2279, and Sphingomonas sp. A4 can transform acenaphthalene to 1-acenaphthalenol. This compound is either hydroxylated to form 1,2-dihydro-1,2-acenaphthylenediol, or the hydroxyl group is oxidized to form 1-ketoacenaphthene. Both of these compounds are oxidized to 1-hydroxy-2-ketoacenaphthene and from there to acenaphthenequinone (Schocken & Gibson, 1984, Selifonov et al., 1998, and Kouzuma et al., 2006).
Organisms known to start this pathway: Beijerinckia sp.; Pseudomonas sp. A2279; Pseudomonas sp. BC; Pseudomonas sp. BR; Rhizobium sp. CU-A1; Sphingomonas sp. A4; Stenotrophomonas sp. RMSK.

Reactions in order from the starting compound:
1. Acenaphthylene (C1=Cc2cccc3cccc1c23) + O2 + NADH + H+ => 1,2-Dihydro-1,2-acenaphthylenediol (OC1C(O)c2cccc3cccc1c23) + NAD+; catalysed by naphthalene 1,2-dioxygenase (EC 1.14.12.12); rule bt0416: vic-Dihydronaphthalene derivative to vic-Dihydroxytetrahydronaphthalene derivative; reference: Selifonov SA, Grifoll M, Eaton RW, Chapman PJ. Appl Environ Microbiol (1996) 62(2): 507-14.
2. Acenaphthalene (C1Cc2cccc3cccc1c23) + O2 + 2H+ + 2e- => 1-Acenaphthalenol (OC1Cc2cccc3cccc1c23) + H2O; catalysed by acenaphthalene monooxygenase (EC 1.14.-.-); rule bt0242: secondary Aliphatic to secondary Alcohol; reference: Selifonov SA, Chapman PJ, Akkerman SB, Gurst JE, Bortiatynski JM, Nanny MA, Hatcher PG. Appl Environ Microbiol (1998) 64(4): 1447-53.
3. 1,2-Dihydro-1,2-acenaphthylenediol (OC1C(O)c2cccc3cccc1c23) => 1-Hydroxy-2-ketoacenaphthene (OC1C(=O)c2cccc3cccc1c23) + 2H+ + 2e-; catalysed by 1,2-dihydro-1,2-acenaphthylenediol dehydrogenase (EC 1.3.-.-); rule bt0255: vic-Dihydrodihydroxyaromatic to vic-Dihydroxyaromatic; rule bt0044: Enol to Keto; reference: Poonthrigpun S, Pattaragulwanit K, Paengthai S, Kriangkripipat T, Juntongjin K, Thaniyavarn S, Petsom A, Pinphanichakarn P. Appl Environ Microbiol (2006) 72(9): 6034-9.
4. 1-Acenaphthalenol (OC1Cc2cccc3cccc1c23) => 1-Ketoacenaphthalene (O=C1Cc2cccc3cccc1c23) + 2e- + 2H+; catalysed by 1-acenaphthalenol dehydrogenase (EC 1.1.-.-); rule bt0002: secondary Alcohol to Ketone; reference: Selifonov SA, Chapman PJ, Akkerman SB, Gurst JE, Bortiatynski JM, Nanny MA, Hatcher PG. Appl Environ Microbiol (1998) 64(4): 1447-53.
5. 1-Acenaphthalenol (OC1Cc2cccc3cccc1c23) + O2 + 2H+ + 2e- => 1,2-Dihydro-1,2-acenaphthylenediol (OC1C(O)c2cccc3cccc1c23) + H2O; catalysed by 1-acenaphthalenol 2-monooxygenase (EC 1.14.-.-); rule bt0242: secondary Aliphatic to secondary Alcohol; reference: Selifonov SA, Chapman PJ, Akkerman SB, Gurst JE, Bortiatynski JM, Nanny MA, Hatcher PG. Appl Environ Microbiol (1998) 64(4): 1447-53.
6. 1-Hydroxy-2-ketoacenaphthene (OC1C(=O)c2cccc3cccc1c23) => Acenaphthenequinone (O=c1c2cccc3cccc(c23)c1=O) + 2H+ +2e-; catalysed by 1-hydroxy-2-ketoacenaphthene dehydrogenase (EC 1.1.-.-); rule bt0002: secondary Alcohol to Ketone; reference: Selifonov SA, Grifoll M, Eaton RW, Chapman PJ. Appl Environ Microbiol (1996) 62(2): 507-14.
7. 1-Ketoacenaphthalene (O=C1Cc2cccc3cccc1c23) + O2 + 2H+ + 2e- => 1-Hydroxy-2-ketoacenaphthene (OC1C(=O)c2cccc3cccc1c23) + H2O; catalysed by 1-ketoacenaphthalene 2-monooxygenase (EC 1.1.-.-); rule bt0242: secondary Aliphatic to secondary Alcohol; reference: Selifonov SA, Chapman PJ, Akkerman SB, Gurst JE, Bortiatynski JM, Nanny MA, Hatcher PG. Appl Environ Microbiol (1998) 64(4): 1447-53.
8. Acenaphthenequinone (O=c1c2cccc3cccc(c23)c1=O) => Naphthalene-1,8-dicarboxylate ([O-]C(=O)c1cccc2cccc(C([O-])=O)c12); catalysed by no enzyme named; rule bt0441: Acenaphthalenequinone derivative to Naphthalene-1,8-dicarboxylate derivative; reference: Selifonov SA, Grifoll M, Eaton RW, Chapman PJ. Appl Environ Microbiol (1996) 62(2): 507-14.
9. Naphthalene-1,8-dicarboxylate ([O-]C(=O)c1cccc2cccc(C([O-])=O)c12) + H+ => 1-Naphthoic acid ([O-]C(=O)c1cccc2ccccc12) + CO2; catalysed by naphthalene-1,8-dicarboxylate decarboxylase (EC 4.1.1.-); rule bt0349: Aromatic dicarboxylate to Aromatic carboxylate + CO2; reference: Poonthrigpun S, Pattaragulwanit K, Paengthai S, Kriangkripipat T, Juntongjin K, Thaniyavarn S, Petsom A, Pinphanichakarn P. Appl Environ Microbiol (2006) 72(9): 6034-9.

Text map:
               Acenaphthylene                                   Acenaphthalene
             Rhizobium sp. CU-A1                               Beijerinckia sp.
          Stenotrophomonas sp. RMSK                    Pseudomonas sp. BR, BC, and A2279
              Beijerinckia sp.                               Sphingomonas sp. A4
                     |                                                |
                     | naphthalene                                    | acenaphthalene
                     | 1,2-dioxygenase                                | monooxygenase
                     |                     1-acenaphthalenol          |
                     v                      2-monooxygenase           v
    [1,2-Dihydro-1,2-acenaphthylenediol]  <------------------ 1-Acenaphthalenol
                     |                                                |
                     |                                                |
                     | 1,2-dihydro-1,2-acenaphthylenediol             | 1-acenaphthalenol
                     | dehydrogenase                                  | dehydrogenase
                     |                  1-ketoacenaphthalene          |
                     v                     2-monooxygenase            v
        [1-Hydroxy-2-ketoacenaphthene]  <------------------- 1-Ketoacenaphthalene
                     |
                     |
                     | 1-hydroxy-2-ketoacenaphthene
                     | dehydrogenase
                     |
                     v
            Acenaphthenequinone
              not Beijerinckia
                     |
                     | A (spontaneous)
                     |
                     |
                     v
       Naphthalene-1,8-dicarboxylate
                     |
                     |
                     | naphthalene-1,8-dicarboxylate
                     | decarboxylase
                     |
                     v
              1-Naphthoic Acid
                     |
                     |
                     |
                     v
                   to the
              1-Naphthoic Acid
                  Pathway